Network: Common pathway of coagulation cascade, F13 activation
KEGG network element N01514, Homo sapiens
Type: Reference

[Definition]
F13 -- F2a -> F13a

[Steps]
1. F13 (F13A1, F13B) is converted or moved to F13a (Coagulation factor XIIIa) by F2a (Thrombin).

[Metabolites]
* Thrombin (C00752)
* Coagulation factor XIIIa (C22546)

[Genes]
* F13A1; coagulation factor XIII A chain (GeneID 2162)
* F13B; coagulation factor XIII B chain (GeneID 2165)

[Network maps]
* Coagulation cascade (nt06514)

[Pathways]
* Complement and coagulation cascades (hsa04610)

[References]
* Palta S et al. Overview of the coagulation system. Indian J Anaesth 58:515-23 (2014) doi:10.4103/0019-5049.144643
